MNXR165288: sucrose 4-isobutanoyltransferase

Reaction: sucrose + 2-methylpropanoyl-CoA = 4-(isobutanoyl)sucrose + CoA
Mass and charge balanced.
Compounds:
- sucrose (MNXM1104180; chebi:17992), C12H22O11, charge 0, SMILES OC[C@H]1O[C@@](CO)(O[C@H]2O[C@H](CO)[C@@H](O)[C@H](O)[C@H]2O)[C@@H](O)[C@@H]1O
- 2-methylpropanoyl-CoA (MNXM1104531; chebi:57338), C25H38N7O17P3S, charge -4, SMILES CC(C)C(=O)SCCNC(=O)CCNC(=O)[C@H](O)C(C)(C)COP(=O)([O-])OP(=O)([O-])OC[C@H]1O[C@@H](N2C=NC3=C2N=CN=C3N)[C@H](O)[C@@H]1OP(=O)([O-])[O-]
- 4-(isobutanoyl)sucrose (MNXM683062; metacycM:CPD-19017), C16H28O12, charge 0, SMILES CC(C)C(=O)O[C@H]1[C@H](O)[C@@H](O)[C@@H](O[C@]2(CO)O[C@H](CO)[C@@H](O)[C@@H]2O)O[C@@H]1CO
- CoA (MNXM727276; chebi:57287), C21H32N7O16P3S, charge -4, SMILES CC(C)(COP(=O)([O-])OP(=O)([O-])OC[C@H]1O[C@@H](N2C=NC3=C2N=CN=C3N)[C@H](O)[C@@H]1OP(=O)([O-])[O-])[C@@H](O)C(=O)NCCC(=O)NCCS
EC numbers: 2.3.1

The same reaction in each source database:
- MetaCyc RXN18C3-24 (sucrose 4-isobutanoyltransferase): sucrose + isobutanoyl-CoA => 4-(isobutanoyl)sucrose + coenzyme A
